Sodium propionate
KEGG drug D08440
Also called: Natriumpropionat [veterinary] (TN)

[Properties]
  Formula: C3H5O2. Na
  Exact mass: 96.0187
  Mol weight: 96.06

[Efficacy]
  Antifungal, Antiseptic

[Classification]
  Anatomical Therapeutic Chemical (ATC) classification > S SENSORY ORGANS > S01 OPHTHALMOLOGICALS > S01A ANTIINFECTIVES > S01AX Other antiinfectives > S01AX10 Sodium propionate

[Comment]
  ATC code: S01AX10
  Chemical structure group: DG01126

[Cross-references]
  CAS: 137-40-6
  PubChem: 96025126
  ChEBI: 132106
  LigandBox: D08440
  J-GLOBAL: J4.430J
